KEGG pathway: Taurine and hypotaurine metabolism

24 reactions in ModelSEED biochemistry, ordered through shared intermediates.

1. rxn00173 | acetyl-CoA:phosphate acetyltransferase | Phosphate + Acetyl-CoA <=> CoA + Acetylphosphate | EC 2.3.1.8; dG'0 2.9 +/- 0.2 kcal/mol (openTECR)
2. rxn00225 | ATP:acetate phosphotransferase | ATP + Acetate <=> ADP + Acetylphosphate | EC 2.7.2.1, 2.7.2.15; dG'0 3.2 +/- 0.4 kcal/mol (openTECR)
3. rxn00651 | L-cysteine hydrogen-sulfide-lyase (adding sulfite; L-cysteate-forming) | H+ + H2S + L-Cysteate => Sulfite + L-Cysteine | EC 4.4.1.10
4. rxn00645 | L-Cysteine:oxygen oxidoreductase | O2 + L-Cysteine => H+ + 3-Sulfinoalanine | EC 1.13.11.20
5. rxn01784 | 3-Sulfino-L-alanine carboxy-lyase | H+ + 3-Sulfinoalanine => CO2 + Hypotaurine | EC 4.1.1.15, 4.1.1.29
6. rxn01231 | 3-Sulfo-L-alanine carboxy-lyase (taurine-forming) | H+ + L-Cysteate => CO2 + Taurine | EC 4.1.1.-, 4.1.1.15, 4.1.1.29
7. rxn01230 | hypotaurine:NAD+ oxidoreductase | NADH + H+ + Taurine => H2O + NAD + Hypotaurine | EC 1.8.1.3
8. rxn01758 | R02434 | NADH + H+ + L-Cysteate => H2O + NAD + 3-Sulfinoalanine
9. rxn01785 | Cysteamine:oxygen oxidoreductase | O2 + Cysteamine => H+ + Hypotaurine | EC 1.13.11.19
10. rxn00182 | L-glutamate:NAD+ oxidoreductase (deaminating) | H2O + NAD + L-Glutamate <=> NADH + NH3 + 2-Oxoglutarate + H+ | EC 1.4.1.2, 1.4.1.3, 1.4.1.4; dG'0 8.2 +/- 1.5 kcal/mol (openTECR)
11. rxn01233 | taurine:2-oxoglutarate aminotransferase | 2-Oxoglutarate + Taurine <=> L-Glutamate + Sulfoacetaldehyde | EC 2.6.1.55; dG'0 -0.1 +/- 0.5 kcal/mol (eQuilibrator)
12. rxn03923 | acetyl-phosphate:sulfite S-acetyltransferase (acyl-phosphate hydrolysing, 2-oxoethyl-forming) | Phosphate + Sulfoacetaldehyde => Sulfite + Acetylphosphate | EC 2.3.3.15
13. rxn00278 | L-Alanine:NAD+ oxidoreductase (deaminating) | H2O + NAD + L-Alanine <=> NADH + NH3 + Pyruvate + H+ | EC 1.4.1.1; dG'0 5.8 +/- 0.9 kcal/mol (openTECR)
14. rxn03924 | taurine:pyruvate aminotransferase | Pyruvate + Taurine <=> L-Alanine + Sulfoacetaldehyde | EC 2.6.1.77; dG'0 -0.1 +/- 0.5 kcal/mol (eQuilibrator)
15. rxn04789 | sulfoacetaldehyde:NAD+ oxidoreductase | H2O + NAD + Sulfoacetaldehyde => NADH + 2 H+ + Sulfoacetate | EC 1.2.1.73; dG'0 -8.9 +/- 0.4 kcal/mol (eQuilibrator)
16. rxn01234 | taurine:ferricytochrome-c oxidoreductase (deaminating) | H2O + 2 Cytochrome c3+ + Taurine <=> NH3 + 2 Cytochrome c2+ + Sulfoacetaldehyde | EC 1.4.2.-
17. rxn06187 | isethionate:NADP+ oxidoreductase | Sulfoacetaldehyde + AH2 <=> Isethionate + A | EC 1.1.1.313
18. rxn04790 | isethionate:ferricytochrome-c oxidoreductase | 2 Cytochrome c3+ + Isethionate <=> 2 Cytochrome c2+ + Sulfoacetaldehyde | EC 1.1.2.-
19. rxn39348 | isethionate:NADP+ oxidoreductase | NADPH + H+ + Sulfoacetaldehyde <=> NADP + Isethionate | EC 1.1.1.313; dG'0 -6.9 +/- 0.3 kcal/mol (eQuilibrator)
20. rxn02640 | Choloyl-CoA:glycine N-choloyltransferase | Taurine + Choloyl-CoA <=> CoA + H+ + Taurocholate | EC 2.3.1.65; dG'0 -5.8 +/- 0.6 kcal/mol (eQuilibrator)
21. rxn02685 | ATP:taurocyamine N-phosphotransferase | ATP + Taurocyamine <=> ADP + H+ + N-Phosphotaurocyamine | EC 2.7.3.4; dG'0 -0.8 +/- 1.7 kcal/mol (openTECR)
22. rxn03630 | Taurine, 2-oxoglutarate:O2 oxidoreductase (sulfite-forming) | O2 + 2-Oxoglutarate + Taurine => CO2 + Succinate + Sulfite + Aminoacetaldehyde | EC 1.14.11.17
23. rxn06025 | (5-L-glutamyl)-peptide:taurine 5-glutamyltransferase | Taurine + (5-L-Glutamyl)-peptide <=> 5-Glutamyl-taurine + Peptide | EC 2.3.2.2
24. rxn14301 | L-arginine:taurine amidinotransferase | L-Arginine + Taurine <=> Ornithine + Taurocyamine | EC 2.1.4.1